Reaction: HMBOA glucoside + H2O = beta-D-glucose + 2-Hydroxy-7-methoxy-2H-1,4-benzoxazin-3(4H)-one
Not balanced or not checked.

The same reaction in each source database:
- SABIO-RK: H2O + HMBOA glucoside = beta-D-Glucose + HMBOA

Names: beta-glucosidase
EC numbers: 3.2.1.21 (beta-glucosidase)
Source identifiers: SABIO-RK 14394
MetaNetX MNXR172271
